1-deoxy-D-xylulose 5-phosphate biosynthesis in Buchnera aphidicola subsp. Acyrthosiphon pisum (strain APS) (Acyrthosiphon pisum symbiotic bacterium)

Class: Metabolic intermediate biosynthesis

Sub-pathway: 1-deoxy-D-xylulose 5-phosphate from D-glyceraldehyde 3-phosphate and pyruvate
Step 1 of 1: 1-deoxy-D-xylulose-5-phosphate synthase, gene dxs (BU464), UniProt P57536, EC 2.2.1.7
  D-glyceraldehyde 3-phosphate + pyruvate + H(+) = 1-deoxy-D-xylulose 5-phosphate + CO2 [RHEA:12605]
  Cofactors: Mg(2+), thiamine diphosphate
  Evidence for the pathway: by sequence model
